Transcriptomic and Metabolomic Analyses Reveal Inhibition of Hepatic Adipogenesis and Fat Catabolism in Yak for Adaptation to Forage Shortage During Cold Season
Transcriptomic and Metabolomic Analyses Reveal Inhibition of Hepatic Adipogenesis and Fat Catabolism in Yak for Adaptation to Forage Shortage During Cold Season. Juanshan Zheng, et al. Front Cell Dev Biol. 2021;9:759521. PMC8802892, F5

The regulation of the PPAR signaling pathway and PI3K-Akt signaling pathway in the liver of the yak under long-term nutritional stress. ↑: up-regulation of genes expression or enhanced the pathways; ↓: down-regulation of genes expression or diminished the pathways. →: promote or result in. ⊥: the genes expression or metabolic pathways were inhibited.

Automatic matches of the figure's words to Homo sapiens gene names (unchecked): SCD, LDLR, LPL, FABP4, TG, IGF1
